Data on one enzyme class from the literature (BRENDA) (part 4 of 6)
Reaction: arachidonate + O2 = (5Z,8Z,10E,14Z)-(12S)-12-hydroperoxyicosa-5,8,10,14-tetraenoate

Kayama, Y.; Minamino, T.; Toko, H.; Sakamoto, M.; Shimizu, I.; Takahashi, H.; Okada, S.; Tateno, K.; Moriya, J.; Yokoyama, M.; Nojima, A.; Yoshimura, M.; Egashira, K.; Aburatani, H.; Komuro, I. Cardiac 12/15 lipoxygenase-induced inflammation is involved in heart failure (2009), J. Exp. Med., 206, 1565-1574.
Organisms: Mus musculus
Function: physiological function (increased expression of 2/15-LOX causes heart failure. 2/15-LOX induces cardiac inflammation. Alox15 transgenic mice develop systolic dysfunction. Cardiac fibrosis increases in Alox15 transgenic mice with advancing age and is associated with the infiltration of macrophages. Cardiac expression of monocyte chemoattractant protein 1 is up-regulated in Alox15 transgenic mice compared with wild-type mice. Disruption of 12/15-LOX significantly reduces cardiac monocyte chemoattractant protein-1 expression and macrophage infiltration, thereby improving systolic dysfunction induced by chronic pressure overload)
Expression: up-regulated (12/15-LOX is markedly upregulated in heart failure, cardiac expression is upregulated during pressure overload)
Source tissue: heart
Cloning: transgenic mice overexpressing 12/15-LOX in cardiomyocytes
Application: drug development (cardiac 12/15-LOX is involved in the development of heart failure and inhibition of 12/15-LOX may be a novel treatment for this condition)

Dioszeghy, V.; Rosas, M.; Maskrey, B.H.; Colmont, C.; Topley, N.; Chaitidis, P.; Kuehn, H.; Jones, S.A.; Taylor, P.R.; ODonnell, V.B. 12/15-Lipoxygenase regulates the inflammatory response to bacterial products in vivo (2008), J. Immunol., 181, 6514-6524.
Organisms: Mus musculus, Mus musculus C57BL/6
Function: physiological function (endogenous 12/15-LOX defines the resident peritoneal macrophage population and regulates both the recruitment of monocytes/peritoneal macrophage and cytokine response to bacterial products in vivo) [Mus musculus]
Source tissue: macrophage (12/15-LOX is expressed by 95% of resident peritoneal CD11bhigh cells, with the remaining 5% being 12/15-LOX-. 12/15-LOX+ cells are phenotypically defined by high F4/80, SR-A, and Siglec1 expression, and enhanced IL-10 and G-CSF generation. In contrast, 12/15-LOX- cells are a dendritic cell population. Resident peritoneal macrophage numbers are significantly increased in 12/15-LOX-/- mice, suggesting alterations in migratory trafficking or cell differentiation in vivo) [Mus musculus]

Kroenke, G.; Katzenbeisser, J.; Uderhardt, S.; Zaiss, M.M.; Scholtysek, C.; Schabbauer, G.; Zarbock, A.; Koenders, M.I.; Axmann, R.; Zwerina, J.; Baenckler, H.W.; van den Berg, W.; Voll, R.E.; Kuehn, H.; Joosten, L.A.; Schett, G. 12/15-lipoxygenase counteracts inflammation and tissue damage in arthritis (2009), J. Immunol., 183, 3383-3389.
Organisms: Mus musculus
Function: physiological function (anti-inflammatory and tissue-protective role of 12/15-LO and its eicosanoidic products during chronic inflammatory disorders such as arthritis. 12/15-LO-deficient mice show enhanced inflammatory gene expression and decreased levels of the eicosanoid lipoxin A(4) within their inflamed synovia. 12/15-LO-deficient macrophages display significantly reduced levels of lipoxin A(4), which correlate with increased activation of p38MAPK and an enhanced inflammatory gene expression after stimulation with TNF-alpha)
Expression: up-regulated (strong expression of 12/15-LO in inflammatory synovial tissue)
Source tissue: macrophage; synovial tissue

Aparoy, P.; Leela, T.; Reddy, R.N.; Reddanna, P. Computational analysis of R and S isoforms of 12-lipoxygenases: homology modeling and docking studies (2009), J. Mol. Graph. Model., 27, 744-750.
Organisms: Homo sapiens

Pallast, S.; Arai, K.; Wang, X.; Lo, E.H.; van Leyen, K. 12/15-Lipoxygenase targets neuronal mitochondria under oxidative stress (2009), J. Neurochem., 111, 882-889.
Organisms: Mus musculus
Inhibitors (-): AA861 (prevents cell death, the 12/15-LOX inhibitor and the proteasome protect against exogenous glutamate, but not by preventing glutathione depletion. LOX inhibition, but not proteasome inhibition, reduces oxidative stress in glutamate-treated HT22 cells. The mitochondrial membrane potential is protected by coinhibition with baicalien); baicalein (prevents cell death, the 12/15-LOX inhibitor and the proteasome protect against exogenous glutamate, but not by preventing glutathione depletion. LOX inhibition, but not proteasome inhibition, reduces oxidative stress in glutamate-treated HT22 cells. The mitochondrial membrane potential is protected by coinhibition with AA861)
Function: physiological function (12/15-LOX is the central executioner in an oxidative stress-related neuronal death program. In neuronal HT22 cells subjected to glutamate-induced oxidative stress, 12/15-LOX damages mitochondria, which represents the committed step that condemns the cell to die. Mitochondria incubated with 12/15-LOX generate reactive oxygen species)
Source tissue: HT-22 cell
Application: drug development (inhibition of 12/15-LOX provides robust protection against cell death preventing mitochondrial damage in oxidative stress-related brain injury)

Prasad, V.V.; Nithipatikom, K.; Harder, D.R. Ceramide elevates 12-hydroxyeicosatetraenoic acid levels and upregulates 12-lipoxygenase in rat primary hippocampal cell cultures containing predominantly astrocytes (2008), Neurochem. Int., 53, 220-229.
Organisms: Rattus norvegicus
Substrates and products: arachidonate + O2 -> (5Z,8Z,10E,14Z)-(12S)-12-hydroperoxyicosa-5,8,10,14-tetraenoate
Activators (+): dihydroceramide has no effect
Inhibitors (-): baicalein
Function: physiological function (possibility of 12-LOX involvement in ceramide-mediated generation of reactive oxygen species and cellular oxidative stress)
Expression: up-regulated (ceramide increases mRNA and protein expression, and activity of 12-LOX)
Source tissue: astrocyte; hippocampus
Application: drug development (induction of pro-carcinogenic 12-LOX pathway by an anticancer ceramide, which may be relevant to cancer biologists studying drug resistant tumors and devising potent anticancer therapeutic strategies to treat drug resistant tumors. Induction of 12-LOX pathway by ceramide may have implications in understanding pathophysiology of neurodegenerative diseases involving reactive oxygen species generation and inflammation)

Jacquot, C.; McGinley, C.M.; Plata, E.; Holman, T.R.; van der Donk, W.A. Synthesis of 11-thialinoleic acid and 14-thialinoleic acid, inhibitors of soybean and human lipoxygenases (2008), Org. Biomol. Chem., 6, 4242-4252.
Organisms: Homo sapiens
Substrates and products: arachidonate + O2 -> (5Z,8Z,10E,14Z)-(12S)-12-hydroperoxyicosa-5,8,10,14-tetraenoate
Metals and ions: Fe
Activators (+): 13-hydroperoxy-octadecadienoic acid
Inhibitors (-): 11-thialinoleic acid (is a competitive inhibitor of 12-lipoxygenase with arachidonate as substrate. Presence of inhibitor does not alter the product distribution for 12-lipoxygenase. It does not change the regioselectivity of 12-lipoxygenase)
Ki: 0.0025 mM for 11-thialinoleic acid
Source tissue: blood platelet
Storage: -80°C, 10-20% glycerol
Cloning: expressed with hexa-His tags
Purification: by one step Ni2+ affinity chromatography, more than 90% pure

Sears, D.D.; Miles, P.D.; Chapman, J.; Ofrecio, J.M.; Almazan, F.; Thapar, D.; Miller, Y.I. 12/15-lipoxygenase is required for the early onset of high fat diet-induced adipose tissue inflammation and insulin resistance in mice (2009), PLoS ONE, 4, e7250.
Organisms: Mus musculus, Mus musculus C57BL6
Function: physiological function (12/15LO expression increases chemokine production. 2/15LO mediates early stages of adipose tissue inflammation and whole body insulin resistance induced by high fat feeding. Adipose tissue from high fat diet-fed 12/15LO KO mice is not infiltrated by macrophages and does not display any increase in the inflammatory markers compared to adipose tissue from normal chow-fed mice. 12/15LO KO mice exhibit no high fat diet-induced change in insulin-stimulated glucose disposal rate or hepatic glucose output. Insulin-stimulated Akt phosphorylation in muscle tissue from high fat diet-fed mice is significantly greater in 12/15LO KO mice than in wild-type mice) [Mus musculus]

Mascayano, C.; Núñez, G.; Acevedo, W.; Rezende, M. Binding of arachidonic acid and two flavonoid inhibitors to human 12- and 15-lipoxygenases: A steered molecular dynamics study (2010), J. Mol. Model., 16, 1039-1045.
Organisms: Homo sapiens
Natural substrates and products: arachidonate + O2 -> (5Z,8Z,10E,14Z)-(12S)-12-hydroperoxyeicosa-5,8,10,14-tetraenoate
Metals and ions: Fe3+ (non-heme iron-containing enzyme)
Inhibitors (-): baicalein (potent in vitro inhibitor of platelet 12-LOX); quercetin
IC50: 0.00044 mM for quercetin (pH and temperature not specified in the publication)
Source tissue: blood platelet

Wuest, S.J.; Crucet, M.; Gemperle, C.; Loretz, C.; Hersberger, M. Expression and regulation of 12/15-lipoxygenases in human primary macrophages (2012), Atherosclerosis, 225, 121-127.
Organisms: Homo sapiens
Function: physiological function (ALOX15B might play a major role in human atherosclerosis)
Expression: expression of ALOX12 remains on the same level during differentiation from monocyte to macrophage; up-regulated (an increase of ALOX15B expression during the differentiation of monocytes to macrophages is shown. Stimulation of macrophages with a set of cytokines and with hypoxia reveals that IL-4, IL-13, LPS and hypoxia further increase the ALOX15B mRNA)
Source tissue: macrophage; monocyte

Ivanov, I.; Di Venere, A.; Horn, T.; Scheerer, P.; Nicolai, E.; Stehling, S.; Richter, C.; Skrzypczak-Jankun, E.; Mei, G.; Maccarrone, M.; Kuehn, H. Tight association of N-terminal and catalytic subunits of rabbit 12/15-lipoxygenase is important for protein stability and catalytic activity (2011), Biochim. Biophys. Acta, 1811, 1001-1010.
Organisms: Oryctolagus cuniculus
Substrates and products: linoleic acid + O2 -> ?
KM: 0.0125 mM for linoleic acid (pH 7.4, 20°, mutant Y98A); 0.0169 mM for linoleic acid (pH 7.4, 20°, wild-type); 0.0213 mM for linoleic acid (pH 7.4, 20°, mutant Y98F)
kcat: 14.7 s-1 for linoleic acid (pH 7.4, 20°, mutant Y98A); 44.2 s-1 for linoleic acid (pH 7.4, 20°, wild-type); 65.2 s-1 for linoleic acid (pH 7.4, 20°, mutant Y98F)
kcat/KM: 1170 mM-1 s-1 for linoleic acid (pH 7.4, 20°, mutant Y98A); 2600 mM-1 s-1 for linoleic acid (pH 7.4, 20°, wild-type); 3060 mM-1 s-1 for linoleic acid (pH 7.4, 20°, mutant Y98F)
Variants: Y98A (kcat and Km (linoleic acid) decreased compared to wild-type, mutant shows strongly reduced catalytic activity compared to wild-type); Y98F (kcat and Km (linoleic acid) increased compared to wild-type); Y98R (mutant shows strongly reduced catalytic activity compared to wild-type, mutant does not follow Michaelis-Menten-kinetics. Mutant is strongly inhibited by linoleic acid at concentrations above 0.01 mM)
Cloning: expressed in Escherichia coli

Di Venere, A.; Horn, T.; Stehling, S.; Mei, G.; Masgrau, L.; Gonzalez-Lafont, A.; Kuehn, H.; Ivanov, I. Role of Arg403 for thermostability and catalytic activity of rabbit 12/15-lipoxygenase (2013), Biochim. Biophys. Acta, 1831, 1079-1088.
Organisms: Oryctolagus cuniculus
Substrates and products: arachidonic acid + O2 -> ?; linoleic acid + O2 -> ?; methyl arachidonate + O2 -> ?
KM: 0.0082 mM for arachidonic acid (pH 7.4, 20°C, wild-type); 0.0109 mM for arachidonic acid (pH 7.4, 20°C, mutant R403L); 0.0114 mM for methyl arachidonate (pH 7.4, 20°C, mutant R403L); 0.0169 mM for linoleic acid (pH 7.4, 20°C, wild-type); 0.018 mM for methyl arachidonate (pH 7.4, 20°C, wild-type); 0.0281 mM for linoleic acid (pH 7.4, 20°C, mutant R403L)
kcat/KM: 170 mM-1 s-1 for methyl arachidonate (pH 7.4, 20°C, mutant R403L); 760 mM-1 s-1 for methyl arachidonate (pH 7.4, 20°C, wild-type); 830 mM-1 s-1 for linoleic acid (pH 7.4, 20°C, mutant R403L); 1410 mM-1 s-1 for arachidonic acid (pH 7.4, 20°C, wild-type); 1950 mM-1 s-1 for arachidonic acid (pH 7.4, 20°C, mutant R403L); 2650 mM-1 s-1 for linoleic acid (pH 7.4, 20°C, wild-type)
Variants: R403L (a loss of electrostatic interaction between Arg403 and negatively charged amino acid residues of alpha2-helix has only minor impact on protein folding, but partially destabilizes the tertiary structure of the enzyme. Arg403Leu exchange induces strong substrate inhibition. kcat/Km values strongly decreased for linoleic acid and methyl arachidonate but almost unchanged for arachidonic acid compared to wild-type)
pH optimum: 7.4 (assay at)
Temperature optimum: 20 °C (assay at)
Cloning: expressed in Escherichia coli as a His-tagged fusion protein
Purification: using Ni-NTA chromatography

Dilly, A.K.; Ekambaram, P.; Guo, Y.; Cai, Y.; Tucker, S.C.; Fridman, R.; Kandouz, M.; Honn, K.V. Platelet-type 12-lipoxygenase induces MMP9 expression and cellular invasion via activation of PI3K/Akt/NF-kappaB (2013), Int. J. Cancer, 133, 1784-1791.
Organisms: Homo sapiens
Inhibitors (-): baicalein (inhibition of 12-LOX enzymatic activity using baicalein inhibits MMP9 expression in PC3 cells)
Function: malfunction (12-LOX-overexpressing PC-3 cells show an enhanced invasive ability which results from an increase in MMP9 expression and secretion); physiological function (12-LOX mediates the MMP9 secretion via activation of PI3K/Akt/NF-kappaB)
Source tissue: PC-3 cell

Schurmann, K.; Anton, M.; Ivanov, I.; Richter, C.; Kuhn, H.; Walther, M. Molecular basis for the reduced catalytic activity of the naturally occurring T560M mutant of human 12/15-lipoxygenase that has been implicated in coronary artery disease (2011), J. Biol. Chem., 286, 23920-23927.
Organisms: Homo sapiens, Mus musculus
Substrates and products: arachidonic acid + O2 -> ? [Mus musculus, Homo sapiens]
Variants: Q294L (relative catalytic activity: 16.1% compared to wild-type 100%) [Homo sapiens]; Q303L (mutant shows strongly impared catalytic activity, relative catalytic activity: 3.2% compared to wild-type 100%) [Mus musculus]; T560M (mutant shows impaired catalytic activity, relative catalytic activity: 25% compared to wild-type 100%) [Homo sapiens]; T570M (mutant shows strongly impared catalytic activity, relative catalytic activity: 8.2% compared to wild-type 100%) [Mus musculus]
Temperature optimum: 25 °C (assay at) [Mus musculus, Homo sapiens]
Cloning: expressed in Escherichia coli as a His-tagged fusion protein [Mus musculus, Homo sapiens]
Purification: using Ni-NTA chromatography [Mus musculus, Homo sapiens]

Blazevic, T.; Schwaiberger, A.V.; Schreiner, C.E.; Schachner, D.; Schaible, A.M.; Grojer, C.S.; Atanasov, A.G.; Werz, O.; Dirsch, V.M.; Heiss, E.H. 12/15-Lipoxygenase contributes to platelet-derived growth factor- induced activation of signal transducer and activator of transcription 3 (2013), J. Biol. Chem., 288, 35592-35603.
Organisms: Homo sapiens, Rattus norvegicus
Function: malfunction (cells with RNAi silenced 12/15-LO and stimulated with PDGF show an impaired STAT3 phosphorylation compared to cells transfected with the scrambled control) [Rattus norvegicus]; physiological function (12/15-lipoxygenase contributes to PDGF-induced activation of STAT3) [Rattus norvegicus]; physiological function (PDGF-induced STAT3 phosphorylation in primary human aortic smooth muscle cells requires the activity of 15-LO) [Homo sapiens]
Source tissue: aortic smooth muscle cell (primary human aortic smooth muscle cells) [Homo sapiens]; vascular smooth muscle cell [Rattus norvegicus]

Kenyon, V.; Rai, G.; Jadhav, A.; Schultz, L.; Armstrong, M.; Jameson, J.B.; Perry, S.; Joshi, N.; Bougie, J.M.; Leister, W.; Taylor-Fishwick, D.A.; Nadler, J.L.; Holinstat, M.; Simeonov, A.; Maloney, D.J.; Holman, T.R. Discovery of potent and selective inhibitors of human platelet-type 12- lipoxygenase (2011), J. Med. Chem., 54, 5485-5497.
Organisms: Homo sapiens
Substrates and products: arachidonic acid + O2 -> (5Z,8Z,10E,14Z)-(12S)-12-hydroperoxyicosa-5,8,10,14-tetraenoate
Inhibitors (-): N-([5-chloro-2-(dimethylamino)-8-hydroxyquinolin-7-yl](furan-2-yl)methyl)acetamide; N-([5-chloro-8-hydroxy-2-(piperidin-1-yl)quinolin-7-yl](furan-2-yl)methyl)acetamide; N-[(2,5-dichloro-8-hydroxyquinolin-7-yl)(furan-2-yl)methyl]acetamide; N-[(4-chloro-1-hydroxynaphthalen-2-yl)(furan-2-yl)methyl]acetamide; N-[(5-bromo-8-hydroxyquinolin-7-yl)(furan-2-yl)methyl]acetamide; N-[(5-bromo-8-hydroxyquinolin-7-yl)(furan-2-yl)methyl]propanamide; N-[(5-bromo-8-hydroxyquinolin-7-yl)(thiophen-2-yl)methyl]acetamide; N-[(5-bromo-8-hydroxyquinolin-7-yl)(thiophen-2-yl)methyl]propanamide; N-[(5-bromofuran-2-yl)(5-chloro-8-hydroxyquinolin-7-yl)methyl]propanamide; N-[(5-chloro-8-hydroxy-1,2,3,4,4a,8a-hexahydroquinolin-7-yl)(furan-2-yl)methyl]propanamide; N-[(5-chloro-8-hydroxyquinolin-7-yl)(4-fluorophenyl)methyl]propanamide; N-[(5-chloro-8-hydroxyquinolin-7-yl)(4-methylphenyl)methyl]propanamide; N-[(5-chloro-8-hydroxyquinolin-7-yl)(5-methylthiophen-2-yl)methyl]propanamide; N-[(5-chloro-8-hydroxyquinolin-7-yl)(cyclopropyl)methyl]acetamide; N-[(5-chloro-8-hydroxyquinolin-7-yl)(cyclopropyl)methyl]propanamide; N-[(5-chloro-8-hydroxyquinolin-7-yl)(furan-2-yl)methyl]-4-methylbenzamide; N-[(5-chloro-8-hydroxyquinolin-7-yl)(furan-2-yl)methyl]acetamide; N-[(5-chloro-8-hydroxyquinolin-7-yl)(furan-2-yl)methyl]benzamide; N-[(5-chloro-8-hydroxyquinolin-7-yl)(furan-2-yl)methyl]propanamide; N-[(5-chloro-8-hydroxyquinolin-7-yl)(thiophen-2-yl)methyl]acetamide; N-[(5-chloro-8-hydroxyquinolin-7-yl)(thiophen-2-yl)methyl]propanamide; N-[(5-chloro-8-hydroxyquinolin-7-yl)methyl]acetamide; N-[(5-chloro-8-methoxyquinolin-7-yl)(furan-2-yl)methyl]propanamide; N-[(5-fluoro-8-hydroxyquinolin-7-yl)(furan-2-yl)methyl]acetamide; N-[(5-fluoro-8-hydroxyquinolin-7-yl)(thiophen-2-yl)methyl]acetamide; N-[(8-hydroxy-5-nitroquinolin-7-yl)(thiophen-2-yl)methyl]propanamide; N-[(8-hydroxyquinolin-7-yl)(thiophen-2-yl)methyl]propanamide; N-[(R)-(5-bromo-8-hydroxyquinolin-7-yl)(thiophen-2-yl)methyl]acetamide; N-[(R)-(5-bromo-8-hydroxyquinolin-7-yl)(thiophen-2-yl)methyl]propanamide; N-[(S)-(5-bromo-8-hydroxyquinolin-7-yl)(thiophen-2-yl)methyl]acetamide; N-[(S)-(5-bromo-8-hydroxyquinolin-7-yl)(thiophen-2-yl)methyl]propanamide; N-[1-(5-chloro-8-hydroxyquinolin-7-yl)-2-methylpropyl]acetamide; N-[1-(5-chloro-8-hydroxyquinolin-7-yl)-2-methylpropyl]propanamide; N-[1-(5-chloro-8-hydroxyquinolin-7-yl)ethyl]acetamide; N-[1-(5-chloro-8-hydroxyquinolin-7-yl)ethyl]propanamide; N-[1-(5-fluoro-8-hydroxyquinolin-7-yl)ethyl]acetamide; N-[furan-2-yl(8-hydroxy-5-nitroquinolin-7-yl)methyl]propanamide
IC50: 0.00038 mM for N-[(S)-(5-bromo-8-hydroxyquinolin-7-yl)(thiophen-2-yl)methyl]propanamide (pH 8.0, 23°C); 0.00043 mM for N-[(S)-(5-bromo-8-hydroxyquinolin-7-yl)(thiophen-2-yl)methyl]acetamide (pH 8.0, 23°C); 0.0008 mM for N-[(8-hydroxy-5-nitroquinolin-7-yl)(thiophen-2-yl)methyl]propanamide (pH 8.0, 23°C); 0.001 mM for N-[(5-bromo-8-hydroxyquinolin-7-yl)(thiophen-2-yl)methyl]acetamide (pH 8.0, 23°C); 0.001 mM for N-[(5-chloro-8-hydroxyquinolin-7-yl)(furan-2-yl)methyl]propanamide (pH 8.0, 23°C); 0.001 mM for N-[(5-chloro-8-hydroxyquinolin-7-yl)(thiophen-2-yl)methyl]acetamide (pH 8.0, 23°C); 0.001 mM for N-[(5-chloro-8-hydroxyquinolin-7-yl)(thiophen-2-yl)methyl]propanamide (pH 8.0, 23°C); 0.0012 mM for N-[1-(5-chloro-8-hydroxyquinolin-7-yl)-2-methylpropyl]propanamide (pH 8.0, 23°C); 0.0012 mM for N-[furan-2-yl(8-hydroxy-5-nitroquinolin-7-yl)methyl]propanamide (pH 8.0, 23°C); 0.0016 mM for N-[(5-chloro-8-hydroxyquinolin-7-yl)(cyclopropyl)methyl]propanamide (pH 8.0, 23°C); 0.002 mM for N-[(5-bromo-8-hydroxyquinolin-7-yl)(furan-2-yl)methyl]acetamide (pH 8.0, 23°C); 0.002 mM for N-[(5-bromo-8-hydroxyquinolin-7-yl)(furan-2-yl)methyl]propanamide (pH 8.0, 23°C); 0.002 mM for N-[(5-fluoro-8-hydroxyquinolin-7-yl)(thiophen-2-yl)methyl]acetamide (pH 8.0, 23°C); 0.0026 mM for N-[1-(5-chloro-8-hydroxyquinolin-7-yl)-2-methylpropyl]acetamide (pH 8.0, 23°C); 0.003 mM for N-[(5-chloro-8-hydroxy-1,2,3,4,4a,8a-hexahydroquinolin-7-yl)(furan-2-yl)methyl]propanamide (pH 8.0, 23°C); 0.003 mM for N-[(5-chloro-8-hydroxyquinolin-7-yl)(cyclopropyl)methyl]acetamide (pH 8.0, 23°C); 0.003 mM for N-[(5-chloro-8-hydroxyquinolin-7-yl)(furan-2-yl)methyl]acetamide (pH 8.0, 23°C); 0.0034 mM for N-[(8-hydroxyquinolin-7-yl)(thiophen-2-yl)methyl]propanamide (pH 8.0, 23°C); 0.0035 mM for N-[(5-chloro-8-hydroxyquinolin-7-yl)(5-methylthiophen-2-yl)methyl]propanamide (pH 8.0, 23°C); 0.005 mM for N-[(5-fluoro-8-hydroxyquinolin-7-yl)(furan-2-yl)methyl]acetamide (pH 8.0, 23°C); 0.014 mM for N-[(5-bromo-8-hydroxyquinolin-7-yl)(thiophen-2-yl)methyl]propanamide (pH 8.0, 23°C); 0.025 mM for N-[(R)-(5-bromo-8-hydroxyquinolin-7-yl)(thiophen-2-yl)methyl]acetamide (pH 8.0, 23°C); 0.025 mM for N-[(R)-(5-bromo-8-hydroxyquinolin-7-yl)(thiophen-2-yl)methyl]propanamide (pH 8.0, 23°C); 0.025 mM for N-[(5-chloro-8-hydroxyquinolin-7-yl)(furan-2-yl)methyl]-4-methylbenzamide (value above, pH 8.0, 23°C); 0.025 mM for N-[(5-chloro-8-hydroxyquinolin-7-yl)(furan-2-yl)methyl]benzamide (value above, pH 8.0, 23°C); 0.05 mM for N-[(5-chloro-8-hydroxyquinolin-7-yl)(4-fluorophenyl)methyl]propanamide (value above, pH 8.0, 23°C); 0.05 mM for N-[1-(5-chloro-8-hydroxyquinolin-7-yl)ethyl]propanamide (value above, pH 8.0, 23°C); 0.075 mM for N-([5-chloro-2-(dimethylamino)-8-hydroxyquinolin-7-yl](furan-2-yl)methyl)acetamide (value above, pH 8.0, 23°C); 0.075 mM for N-([5-chloro-8-hydroxy-2-(piperidin-1-yl)quinolin-7-yl](furan-2-yl)methyl)acetamide (value above, pH 8.0, 23°C); 0.075 mM for N-[(2,5-dichloro-8-hydroxyquinolin-7-yl)(furan-2-yl)methyl]acetamide (value above, pH 8.0, 23°C); 0.075 mM for N-[(4-chloro-1-hydroxynaphthalen-2-yl)(furan-2-yl)methyl]acetamide (value above, pH 8.0, 23°C); 0.075 mM for N-[(5-bromofuran-2-yl)(5-chloro-8-hydroxyquinolin-7-yl)methyl]propanamide (value above, pH 8.0, 23°C); 0.075 mM for N-[(5-chloro-8-methoxyquinolin-7-yl)(furan-2-yl)methyl]propanamide (value above, pH 8.0, 23°C); 0.075 mM for N-[1-(5-fluoro-8-hydroxyquinolin-7-yl)ethyl]acetamide (value above, pH 8.0, 23°C); 0.15 mM for N-[(5-chloro-8-hydroxyquinolin-7-yl)(4-methylphenyl)methyl]propanamide (value above, pH 8.0, 23°C); 0.15 mM for N-[(5-chloro-8-hydroxyquinolin-7-yl)methyl]acetamide (value above, pH 8.0, 23°C); 0.15 mM for N-[1-(5-chloro-8-hydroxyquinolin-7-yl)ethyl]acetamide (value above, pH 8.0, 23°C)
pH optimum: 8 (assay at)
Temperature optimum: 23 °C (assay at)

Ivanov, I.; Shang, W.; Toledo, L.; Masgrau, L.; Svergun, D.; Stehling, S.; Gómez, H.; Di Venere, A.; Mei, G.; Lluch, J.; Skrzypczak-Jankun, E.; González-Lafont, A.; Kühn, H. Ligand-induced formation of transient dimers of mammalian 12/15-lipoxygenase: A key to allosteric behavior of this class of enzymes? (2012), Proteins, 80, 703-712.
Organisms: Oryctolagus cuniculus
Substrates and products: linoleic acid + O2 -> ?; binding of allosteric effector [13(S)-hydroxyoctadeca-9(Z),11(E)-dienoic acid] shifts the monomer-dimer equilibrium toward dimer formation
KM: 0.0213 mM for linoleic acid (pH 7.4, 20°C, wild-type)
kcat: 47.23 s-1 for linoleic acid (pH 7.4, 20°C, wild-type)
Variants: L183E/L192E (introduction of negatively charged residues at the intermonomer interface disturbs the hydrophobic dimer interaction of the wild-type LOX. Double mutant does not follow Michaelis-Menten kinetics. Double mutant are gradually inactivated at increasing substrate concentration); W181E/H585E (introduction of negatively charged residues at the intermonomer interface disturbs the hydrophobic dimer interaction of the wild-type LOX. Double mutant does not follow Michaelis-Menten kinetics. Double mutant are gradually inactivated at increasing substrate concentration)
Subunits: dimer (binding of allosteric effector [13(S)-hydroxyoctadeca-9(Z),11(E)-dienoic acid] shifts the monomer-dimer equilibrium toward dimer formation. Enzyme dimerization may protect the enzyme from kinetic substrate inhibition by shielding the hydrophobic alpha2 helixes)
Cloning: expressed in Escherichia coli as a His-tagged fusion protein
Purification: using Ni-NTA chromatography

Xu, S.; Mueser, T.C.; Marnett, L.J.; Funk, M.O. Crystal structure of 12-lipoxygenase catalytic-domain-inhibitor complex identifies a substrate-binding channel for catalysis (2012), Structure, 20, 1490-1497.
Organisms: Sus scrofa
Substrates and products: arachidonic acid + O2 -> (5Z,8Z,10E,14Z)-(12S)-12-hydroperoxyicosa-5,8,10,14-tetraenoate
Inhibitors (-): 4-(2-oxapentadeca-4-yne) phenylpropanoic acid
Temperature optimum: 25 °C (assay at)
Crystal structure: crystals diffracting to high resolution (1.9 A) are obtained for a complex between the catalytic domain of leukocyte 12-lipoxygenase and the isoform-specific inhibitor, 4-(2-oxapentadeca-4-yne) phenylpropanoic acid (OPP)
Cloning: expressed in Escherichia coli

Yeung, J.; Apopa, P.L.; Vesci, J.; Stolla, M.; Rai, G.; Simeonov, A.; Jadhav, A.; Fernandez-Perez, P.; Maloney, D.J.; Boutaud, O.; Holman, T.R.; Holinstat, M. 12-lipoxygenase activity plays an important role in PAR4 and GPVI-mediated platelet reactivity (2013), Thromb. Haemost., 110, 569-581.
Organisms: Homo sapiens, Mus musculus
Inhibitors (-): baicalein (12-LOX inhibition attenuates platelet aggregation) [Homo sapiens]; NCTT-956 (12-LOX inhibition attenuates platelet aggregation) [Homo sapiens]
Function: malfunction (12-LOX inhibition attenuates platelet aggregation) [Homo sapiens]; malfunction (the time to cessation of bleeding in 12-LOX-/- mice is significantly prolonged. Mice deficient in 12-LOX show a significant attenuation of alphaIIbeta3 activation for both agonists compared to wild-type mice) [Mus musculus]; physiological function (inhibition of 12-LOX activity inhibits platelet aggregation, which is coupled to a significant shift in the ability of the platelet to induce normal integrin activation, dense granule secretion, and platelet adhesion under venous shear) [Homo sapiens]

Halade, G.V.; Kain, V.; Ingle, K.A.; Prabhu, S.D. Interaction of 12/15-lipoxygenase with fatty acids alters the leukocyte kinetics leading to improved postmyocardial infarction healing (2017), Am. J. Physiol. Heart Circ. Physiol., 313, H89-H102 .
Organisms: Mus musculus, Mus musculus C57BL/6J
Function: malfunction (deletion of 12/15-LOX in mice leads to increased cytochrome P450-derived bioactive lipid mediator epoxyeicosatrienoic acids, i.e. 11,12-EpETrE and 14,15-EpETrE, which are further enhanced by acute PUFA intake post-MI. Macrophage density is decreased in wild-type + PUFA and 12/15-LOX-/- mice compared with their respective standard diet-fed wild-type controls at day 5 post-MI. 12/15-LOX-/- + PUFA mice display an increased expression of chemokine (C-C motif) ligand 2 and reparative macrophages markers (Ym-1, Mrc-1, and Arg-1) in the infarcted area. Furthermore, 12/15-LOX-/- mice, with or without PUFA, show reduced collagen deposition at day 5 post-MI compared with wild-type mice. In conclusion, deletion of 12/15-LOX and short-term exposure of PUFA promote leukocyte clearance, thereby limiting cardiac remodeling and promoting an effective resolution of inflammation) [Mus musculus]; physiological function (the metabolic transformation of fatty acids to form oxylipids using 12/15-lipoxygenase (LOX) can promote either resolving or nonresolving inflammation. 12/15-LOX interacts with polyunsaturated fatty acids (PUFA) in postmyocardial infarction (post-MI) healing, mechanism, overview) [Mus musculus]
Source tissue: heart [Mus musculus]; leukocyte [Mus musculus]; macrophage [Mus musculus]; neutrophil [Mus musculus]

Ibrahim, A.S.; Tawfik, A.M.; Hussein, K.A.; Elshafey, S.; Markand, S.; Rizk, N.; Duh, E.J.; Smith, S.B.; Al-Shabrawey, M. Pigment epithelium-derived factor inhibits retinal microvascular dysfunction induced by 12/15-lipoxygenase-derived eicosanoids (2015), Biochim. Biophys. Acta, 1851, 290-298 .
Organisms: Mus musculus, Mus musculus C57BL/6J
Natural substrates and products: arachidonate + O2 -> (5Z,8Z,10E,14Z)-(12S)-12-hydroperoxyicosa-5,8,10,14-tetraenoate [Mus musculus, Mus musculus C57BL/6J]
Function: physiological function (12/15-lipoxygenase derived metabolites, hydroxyeicosatetraenoic acids (HETEs), contribute to diabetic retinopathy via NADPH oxidase (NOX) and disruption of the balance in retinal levels of the vascular endothelial growth factor and pigment epithelium-derived factor. Pigment epithelium-derived factor inhibits retinal microvascular dysfunction induced by 12/15-lipoxygenase-derived eicosanoids, i.e. (5Z,8Z,10E,14Z)-(12S)-12-hydroperoxyicosa-5,8,10,14-tetraenoate, mechanism, overview. 12-HETE stimulates inflammatory cytokine production such as interleukin IL-6 and TNF-alpha from retinal Müller cells (rMCs)) [Mus musculus]
Source tissue: Mueller cell [Mus musculus]; retina [Mus musculus]

Mittal, M.; Hasan, M.; Balagunaseelan, N.; Fauland, A.; Wheelock, C.; Radmark, O.; Haeggstroem, J.; Rinaldo-Matthis, A. Investigation of calcium-dependent activity and conformational dynamics of zebra fish 12-lipoxygenase (2017), Biochim. Biophys. Acta, 1861, 2099-2111 .
Organisms: Danio rerio
Natural substrates and products: arachidonate + O2 -> (5Z,8Z,10E,14Z)-(12S)-12-hydroperoxyicosa-5,8,10,14-tetraenoate
Substrates and products: linoleate + O2 -> (9Z,11E)-(13S)-13-hydroperoxyoctadeca-9,11-dienoate; structure-function analysis
Metals and ions: Ca2+ (the specific activity of recombinant soluble zf12-LOX mutant is increased by nearly 75% (25 nmol/min/mg) in the presence of calcium as compared to that in its absence (7 nmol/min/mg), while for the site-2 mutant, it is 5 nmol/min/mg irrespective of the presence of calcium. Ca2+ decreases the aggregation temperature of soluble zf12-LOX mutant, while secondary structure is maintained. Presence of Ca2+ induces increase in molecular dimensions of soluble zf12-LOX mutant)
KM: Michaelis-Menten kinetics
Function: structure-function analysis; physiological function (the enzyme is required for normal embryonic development in the fish)
Variants: construction of a soluble version of zf12-LOX by mutagenesis. Mutation of the putative calcium-responsive amino acids in N-PLAT domain of soluble zf12-LOX and analysis of the oligomeric state, stability, structural integrity and conformational changes of zf12-LOX in response to calcium. Soluble zf12-LOX and the N-PLAT domain-mutant both proteins exist as compact monomers in solution, and the enzyme activity of soluble zf12-LOX is significantly increased in presence of calcium, the stimulatory effect of calcium on zf12-LOX is related to a change in protein structure. In contrast, enzyme with a mutated calcium regulatory site has reduced activity-response to calcium and restricted large re-modeling, suggesting that it retains a closedstate in response to calcium. Ca2+-dependent regulation is associated with different domain conformation(s) that might change the accessibility to substrate-binding site in response to calcium
Subunits: monomer (1 * 75000, recombinant His-tagged enzyme, SDS-PAGE); structure-function analysis
pH optimum: 7.5 (assay at)
Temperature optimum: 22 °C (assay at)
Cloning: recombinant expression of His-tagged wild-type and mutant enzymes in Escherichia coli strain BL21
Purification: recombinant His-tagged wild-type and mutant enzymes from Escherichia coli strain BL21 by nickel affinity chromatography

Enzyme: EC 1.13.11.31: arachidonate 12-lipoxygenase.
Kayama 2009, Names used: 12/15 lipoxygenase; 12/15-LOX; Alox15
Dioszeghy 2008, Protein: C57BL/6 mice [Mus musculus, Mus musculus C57BL/6]
Dioszeghy 2008, Names used: 12/15-lipoxygenase [Mus musculus]; 12/15-LOX [Mus musculus]
Kroenke 2009, Names used: 12/15-LO; leukocyte-type 12/15-lipoxygenase
Aparoy 2009, Protein: ALOX12B (O75342)
Aparoy 2009, Names used: 12-lipoxygenase; 12R-LOX
Pallast 2009, Names used: 12/15-LOX; 2/15-lipoxygenase
Prasad 2008, Names used: 12-lipoxygenase; 12-LOX
Jacquot 2008b, Names used: 12-lipoxygenase; 12/15-LO
Sears 2009, Protein: C57Bl6 mice [Mus musculus, Mus musculus C57BL6]
Sears 2009, Names used: 12/15LO [Mus musculus]; 2/15-lipoxygenase [Mus musculus]
Mascayano 2010, Names used: 12-lipoxygenase; 12-LOX
Wuest 2012, Names used: ALOX12; Alox15; ALOX15B
Ivanov 2011, Names used: 12/15-lipoxygenases; 12/15-LOX
Di Venere 2013, Names used: 12/15-lipoxygenase
Dilly 2013, Names used: 12-LOX
Schurmann 2011, Names used: ALOX12 [Homo sapiens]; ALOX5 [Mus musculus]
Blazevic 2013, Names used: 12/15-lipoxygenase [Homo sapiens, Rattus norvegicus]; 12/15-LO [Rattus norvegicus]
Kenyon 2011, Names used: 12-LOX
Ivanov 2012, Names used: LOX
Xu 2012, Protein: ALOX15 (P16469)
Xu 2012, Names used: 12-lipoxygenase
Yeung 2013, Names used: 12-LOX [Mus musculus, Homo sapiens]
Halade 2017, Names used: 12/15-lipoxygenase [Mus musculus]; 12/15-LOX [Mus musculus]
Ibrahim 2015, Protein: Alox15 (P39654) [Mus musculus, Mus musculus C57BL/6J]
Ibrahim 2015, Names used: 12/15-lipoxygenase [Mus musculus]
Mittal 2017, Protein: alox12 (Q7T2A9)
Mittal 2017, Names used: 12-lipoxygenase; ALOX12; zf12-LOX